# AZD5582
Type: synthetic organic

Targets:
- baculoviral IAP repeat containing 2 [BIRC2] (antagonist; pIC50 7.8; human; PMID 24320998)
- baculoviral IAP repeat containing 3 [BIRC3] (antagonist; pIC50 7.7; human; PMID 24320998)
- X-linked inhibitor of apoptosis [XIAP] (antagonist; pIC50 7.8; human; PMID 24320998)